Pathway: 2-deoxy-D-ribose 1-phosphate degradation
Organism: Burkholderia cenocepacia (strain ATCC BAA-245 / DSM 16553 / LMG 16656 / NCTC 13227 / J2315 / CF5610) (Burkholderia cepacia (strain J2315))

Class: Carbohydrate degradation

Sub-pathway: D-glyceraldehyde 3-phosphate and acetaldehyde from 2-deoxy-alpha-D-ribose 1-phosphate
Step 2 of 2: Deoxyribose-phosphate aldolase, gene deoC (BceJ2315_68620), UniProt B4ENZ2, EC 4.1.2.4
  2-deoxy-D-ribose 5-phosphate = D-glyceraldehyde 3-phosphate + acetaldehyde [RHEA:12821]
  Location: Cytoplasm
  Evidence for the pathway: by sequence model
